Ortholog: zinc finger protein neuro-d4/cer-d4
KEGG ortholog K22198
Symbol: DPF1_3

[Pathways]
- ATP-dependent chromatin remodeling (map03082)
- Thermogenesis (map04714)
- Hepatocellular carcinoma (map05225)

[Functional classification]
- KEGG Orthology (KO) > Brite Hierarchies > Protein families: genetic information processing > Chromosome and associated proteins
- Chromosome and associated proteins > Eukaryotic type > Chromatin remodeling factors > BAF complex

[Genes in model organisms]
- Homo sapiens (human): DPF3, DPF1
- Mus musculus (house mouse): Dpf1, Dpf3
- Rattus norvegicus (rat): Dpf3, Dpf1
- Danio rerio (zebrafish): dpf3, dpf1

[References]
- Chestkov AV et al. The d4 gene family in the human genome. Genomics 36:174-7 (1996) PMID:8812431
- Lessard J et al. An essential switch in subunit composition of a chromatin remodeling complex during neural development. Neuron 55:201-15 (2007) PMID:17640523
